PGM3 (Homo sapiens): relations recorded in HumanCyc
These relations were computed from reaction records, so a cited paper may support only one of the underlying steps.

PGM3 catalyses a step that follows the step catalysed by NAGK [PMID 10824116, 11004509].